Glutathione biosynthesis in Pseudomonas savastanoi pv. phaseolicola (strain 1448A / Race 6) (Pseudomonas syringae pv. phaseolicola (strain 1448A / Race 6))

Class: Sulfur metabolism

Sub-pathway: glutathione from L-cysteine and L-glutamate
Step 1 of 2: Glutamate--cysteine ligase, gene gshA (PSPPH_0243), UniProt Q48PX1, EC 6.3.2.2
  L-cysteine + L-glutamate + ATP = gamma-L-glutamyl-L-cysteine + ADP + phosphate + H(+) [RHEA:13285]
  Evidence for the pathway: by sequence model
